OptFlux repository model Arabidopsis_core_model: isoleucine synthesis, leucine synthesis, valine synthesis
Organism: Arabidopsis thaliana
1 reaction and 2 genes.

1. AL synthase (ALS1_h), EC 2.2.1.6, 1.2.4.1
   H+, proton + Pyruvate + ThPP, Thiamine pyrophosphate -> CO2, carbon dioxide + 2-(alpha-Hydroxyethyl)thiamine diphosphate  (chloroplast)
   Genes: 2*(CSR1)